MNXR199593: reaction in the MetaNetX namespace

Reaction: 28-nortyphasterol (MNXM1376328) + a reduced flavin (MNXM728238) + O2 (MNXM735438) = 28-norcastasterone (MNXM1376331) + an oxidized flavin (MNXM729100) + H2O (WATER)
Not balanced or not checked.
Compounds:
- 28-nortyphasterol (MNXM1376328; chebi:188994), C27H46O4, charge 0, SMILES CC(C)C[C@@H](O)[C@H](O)[C@@H](C)[C@H]1CC[C@H]2[C@@H]3CC(=O)[C@H]4C[C@H](O)CC[C@]4(C)[C@H]3CC[C@]12C
- a reduced flavin (MNXM728238; chebi:62787), C12H11N4O2*, charge 0, SMILES [*]N1C2=CC(C)=C(C)C=C2NC2=C1NC(=O)NC2=O
- O2 (MNXM735438; chebi:15379), O2, charge 0, SMILES O=O
- 28-norcastasterone (MNXM1376331; chebi:188997), C27H46O5, charge 0, SMILES CC(C)C[C@@H](O)[C@H](O)[C@@H](C)[C@H]1CC[C@H]2[C@@H]3CC(=O)[C@H]4C[C@H](O)[C@H](O)C[C@]4(C)[C@H]3CC[C@]12C
- an oxidized flavin (MNXM729100; chebi:60531), C12H8N4O2*, charge -1, SMILES [*]N1C2=CC(C)=C(C)C=C2N=C2C(=O)[N-]C(=O)N=C21
- H2O (WATER; mnx:WATER), H2O, charge 0, SMILES [H]O[H]
EC numbers: 1.14.14.M54

The same reaction in each source database:
- MetaCyc RXN-22857: 28-nortyphasterol + dioxygen + a reduced [NADPH-hemoprotein reductase] => 28-norcastasterone + H2O + an oxidized [NADPH-hemoprotein reductase]
